Regulation of the FOXM1 transcription factor by the estrogen receptor A at the protein level, in breast cancer
Regulation of the FOXM1 transcription factor by the estrogen receptor α at the protein level, in breast cancer. C T Karadedou. Hippokratia. 2006 Jul-Sep;10(3):128-132. PMC2808396, Figure 2

. The PI3-K/PKB signalling pathway contributing in cell survival, growth and proliferation, cell differentiation and motility. Caspase-9, Forkhead transcription factors(FKHR), c-AMP responsive element binding protein(CREB), Nuclear factor kB(NFkB), Bad and Glycogen synthase kinase 3(GSK-3), are some of the dowstrean targets of the PI3-K signalling pathway that contribute to the various functions of the cascade.

Possible Homo sapiens genes, matched automatically to the figure's text: RELB, PIK3R6, CREB1, REL, RELA, PIK3R5, CREB3L3, PIK3R4, NFKB2, NFKB1, FOXO1, CREB3, BAD, PIK3CA, PTEN, ATF1, CREB3L1, GSK3B, GSK3A, AKT1, PIK3CB, CREB3L2, PIK3CG, CREB5, CREB3L4, PIK3CD, PIK3R3, CREM, ATF2
